Reaction: a (3R)-3-hydroxy-6-methylheptanoyl-[acp] (MNXM1133872) = a (2E)-6-methylhept-2-enoyl-[acp] (MNXM1133919) + H2O (WATER)
Mass and charge balanced.
Compounds:
- a (3R)-3-hydroxy-6-methylheptanoyl-[acp] (MNXM1133872; metacycM:3-Hydroxy-6-Methylheptanoyl-ACPs), C22H39N3O10PS*2, charge -1, SMILES [*]N[C@@H](COP(=O)([O-])OCC(C)(C)[C@@H](O)C(=O)NCCC(=O)NCCSC(=O)C[C@H](O)CCC(C)C)C([*])=O
- a (2E)-6-methylhept-2-enoyl-[acp] (MNXM1133919; metacycM:6-Methyl-Hept-2-enoyl-ACPs), C22H37N3O9PS*2, charge -1, SMILES [*]N[C@@H](COP(=O)([O-])OCC(C)(C)[C@@H](O)C(=O)NCCC(=O)NCCSC(=O)/C=C/CCC(C)C)C([*])=O
- H2O (WATER; mnx:WATER), H2O, charge 0, SMILES [H]O[H]

The same reaction in each source database:
- MetaCyc: a (3R)-3-hydroxy-6-methylheptanoyl-[acp] => a (2E)-6-methylhept-2-enoyl-[acp] + H2O

Names: 3-hydroxyacyl-[acyl-carrier-protein] dehydratase
EC numbers: 4.2.1.59 (3-hydroxyacyl-[acyl-carrier-protein] dehydratase)
Source identifiers: MetaCyc RXN-21682
MetaNetX MNXR193328
